Transport systems of one family in the Transporter Classification Database (β-Barrel Porins).

Outer membrane-spanning porin, Oms66 (P66) (Skare et al., 1997). This porin has a β-barrel structure (Kenedy et al. 2013) and pore diameters at the mouth of 1.6nm and at the central constriction of 0.8nm (Bárcena-Uribarri et al. 2013). Oms66 plays a role in resistance to host immune defenses (Curtis et al. 2018). The contribution of P66 porin function to B. burgdorferi pathogenesis has been evaluated (Fierros et al. 2024).
  Example: Oms66 of Borrelia burgdorferi (Q44881) [Spirochetes]
  Substrates: molecule
  Protein: B1U21_RS05795 (Q44881) - Oms66 - Borrelia burgdorferi (Lyme disease spirochete) - 1 TMS - Secreted
  PMIDs: 7557322, 9403685

Putative porin and integrin-binding adhesin P66 family protein of612 aas and 1 N-terminal TMS.
  Example: Porin of Borrelia crocidurae
  Protein: WP_014696434.1 - integrin-binding adhesin P66 family protein - Borrelia crocidurae

The entry described above is The Oms66 Porin (Oms66P) Family (TC 1.B.51).